peptidoglycan biosynthesis I (meso-diaminopimelate containing)

13 reactions in ModelSEED biochemistry, ordered through shared intermediates.

1. Phosphoenolpyruvate:UDP-N-acetyl-D-glucosamine 1-carboxyvinyl-transferase (rxn00461): UDP-N-acetylglucosamine + Phosphoenolpyruvate <=> Phosphate + UDP-N-acetylglucosamine enolpyruvate. EC 2.5.1.7
2. UDP-N-acetylmuramate:NADP+ oxidoreductase (rxn02285): NADPH + H+ + UDP-N-acetylglucosamine enolpyruvate => NADP + UDP-MurNAc. EC 1.1.1.158, 1.3.1.98; dG'0 -15.4 +/- 0.4 kcal/mol (eQuilibrator)
3. UDP-N-acetylmuramate:L-alanine ligase (ADP-forming) (rxn02286): ATP + L-Alanine + UDP-MurNAc <=> ADP + Phosphate + H+ + UDP-N-acetylmuramoyl-L-alanine. EC 6.3.2.8; dG'0 -4.2 +/- 0.6 kcal/mol (eQuilibrator)
4. UDP-N-acetylmuramoyl-L-alanine:D-glutamate ligase(ADP-forming) (rxn02008): ATP + D-Glutamate + UDP-N-acetylmuramoyl-L-alanine <=> ADP + Phosphate + H+ + UDP-N-acetylmuramoyl-L-alanyl-D-glutamate. EC 6.3.2.9
5. UDP-N-acetylmuramoyl-L-alanyl-D-glutamate:(L)-meso-2,6-diaminoheptanedioate gamma-ligase (ADP-forming) (rxn02011): ATP + meso-2,6-Diaminopimelate + UDP-N-acetylmuramoyl-L-alanyl-D-glutamate <=> ADP + Phosphate + H+ + UDP-N-acetylmuramoyl-L-alanyl-D-gamma-glutamyl-meso-2-6-diaminopimelate. EC 6.3.2.13; dG'0 -4.9 +/- 0.6 kcal/mol (eQuilibrator)
6. UDP-N-acetylmuramoyl-L-alanyl-D-glutamyl-meso-2,6-diaminoheptanedioate:D-alanyl-D-alanine ligase(ADP-forming) (rxn03164): ATP + Ala-Ala + UDP-N-acetylmuramoyl-L-alanyl-D-gamma-glutamyl-meso-2-6-diaminopimelate <=> ADP + Phosphate + H+ + UDP-N-acetylmuramoyl-L-alanyl-D-glutamyl-6-carboxy-L-lysyl-D-alanyl- D-alanine. EC 6.3.2.10, 6.3.2.15
7. UDP-N-acetylmuramoyl-L-alanyl-gamma-D-glutamyl-meso-2,6-diaminopimeloyl-D-alanyl-D-alanine:undecaprenyl-phosphate phospho-N-acetylmuramoyl-pentapeptide-transferase (rxn03904): Undecaprenylphosphate + UDP-N-acetylmuramoyl-L-alanyl-D-glutamyl-6-carboxy-L-lysyl-D-alanyl- D-alanine <=> UMP + Undecaprenyl-diphospho-N-acetylmuramoyl-L-alanyl-D-glutamyl-meso-2-6-diaminopimeloyl-D-alanyl-D-alanine. EC 2.7.8.13
8. UDP-N-acetyl-D-glucosamine:N-acetylmuramoyl-L-alanyl-D-glutamyl-meso-2,6-diaminopimelyl-D-alanyl-D-alanine-diphosphoundecaprenol 4-beta-N-acetylglucosaminlytransferase (rxn20238): UDP-N-acetylglucosamine + Undecaprenyl-diphospho-N-acetylmuramoyl-L-alanyl-D-glutamyl-meso-2-6-diaminopimeloyl-D-alanyl-D-alanine <=> UDP + H+ + GlcNAc-(1->4)-MurNAc-pentapeptide-diphosphoundecaprenol. EC 2.4.1.227
9. D-alanine:D-alanine ligase (ADP-forming) (rxn00851): ATP + 2 D-Alanine <=> ADP + Phosphate + H+ + Ala-Ala. EC 6.3.2.4
10. UDP-N-acetylmuramoyl-L-alanyl-D-glutamyl-meso-2,6-diaminoheptanedioate:D-alanyl-D-alanine ligase(ADP-forming) (rxn39472): ATP + Ala-Ala + UDP-N-acetylmuramoyl-L-alanyl-D-gamma-glutamyl-meso-2-6-diaminopimelate <=> ADP + Phosphate + H+ + UDP-N-acetylmuramoyl-L-Ala-D-gamma-Glu-6-carboxy-L-Lys-(D-Ala)2. dG'0 -5.0 +/- 0.5 kcal/mol (eQuilibrator)
11. UDP-N-acetylmuramoyl-L-alanyl-D-glutamyl-meso-2,6-diaminopimelyl-D-alanyl-D-alanine:undecaprenyl-phosphate transferase (rxn20546): UDP-N-acetylmuramoyl-L-Ala-D-gamma-Glu-6-carboxy-L-Lys-(D-Ala)2 + di-trans,poly-cis-Undecaprenyl phosphate <=> UMP + Undecaprenyl-diphospho-N-acetylmuramoyl-L-alanyl-D-glutamyl-meso-2-6-diaminopimeloyl-D-alanyl-D-alanine. EC 2.7.8.13
12. unnamed reaction (rxn42156): (nothing) => L-Glutamate. EC 5.1.1.3; dG'0 -164.1 +/- 0.8 kcal/mol (Group contribution)
13. glutamate racemase (rxn00193): L-Glutamate <=> D-Glutamate. EC 5.1.1.3; dG'0 -0.0 +/- 0.0 kcal/mol (openTECR)

Classes: Peptidoglycan Biosynthesis; Cell Wall Biosynthesis; Cell Structure Biosynthesis

Contains: UDP-N-acetylmuramoyl-pentapeptide biosynthesis I (meso-diaminopimelate containing)